# vacuolar protein sorting-associated protein 53
KEGG ortholog K20299
Symbol: VPS53

Diseases:
  Pontocerebellar hypoplasia (H00897)

Functional classification:
  KEGG Orthology (KO) > Brite Hierarchies > Protein families: genetic information processing > Membrane trafficking
  Membrane trafficking > Protein recycling > Others > EARP complex
  Membrane trafficking > Endosome - Golgi transport > Tethering complex > GARP complex

Genes in model organisms:
  Homo sapiens (human): VPS53
  Mus musculus (house mouse): Vps53
  Drosophila melanogaster (fruit fly): Vps53
  Caenorhabditis elegans (nematode): vps-53
  Saccharomyces cerevisiae (budding yeast): VPS53
  Arabidopsis thaliana (thale cress): HIT1
  Rattus norvegicus (rat): Vps53
  Danio rerio (zebrafish): vps53
  Schizosaccharomyces pombe (fission yeast): vps53
  Oryza sativa japonica (Japanese rice): 4324975

References:
  Conibear E and Stevens TH. Vps52p, Vps53p, and Vps54p form a novel multisubunit complex required for protein sorting at the yeast late Golgi. Mol Biol Cell 11:305-23 (2000) doi:10.1091/mbc.11.1.305
